OR8H3 (Homo sapiens): relations recorded in Comparative Toxicogenomics Database
Pathway Commons computed the links between genes from records about chemicals. Many just mean that two genes share a chemical or a treatment in the cited papers.

OR8H3 is affected by 2-palmitoylglycerol [PMID 37199045]; CGP 52608 [PMID 28238834]; benzo[a]pyrene [PMID 22316170, 27901495].
OR8H3 is in a complex with RORA.